RHEA:19521: phosphate acetyltransferase

Enzyme classification: EC 2.3.1.8, phosphate acetyltransferase
Equation: acetyl-CoA + phosphate = acetyl phosphate + CoA
Left side:
- acetyl-CoA [acetyl-CoA(4−)]: CHEBI:57288; formula C23H34N7O17P3S, charge -4; SMILES CC(=O)SCCNC(=O)CCNC(=O)[C@H](O)C(C)(C)COP(=O)([O-])OP(=O)([O-])OC[C@H]1O[C@@H](n2cnc3c(N)ncnc32)[C@H](O)[C@@H]1OP(=O)([O-])[O-]
- phosphate [hydrogenphosphate]: CHEBI:43474; formula HO4P, charge -2; SMILES O=P([O-])([O-])O
Right side:
- acetyl phosphate [acetyl phosphate(2−)]: CHEBI:22191; formula C2H3O5P, charge -2; SMILES CC(=O)OP(=O)([O-])[O-]
- CoA [coenzyme A(4−)]: CHEBI:57287; formula C21H32N7O16P3S, charge -4; SMILES CC(C)(COP(=O)([O-])OP(=O)([O-])OC[C@H]1O[C@@H](n2cnc3c(N)ncnc32)[C@H](O)[C@@H]1OP(=O)([O-])[O-])[C@@H](O)C(=O)NCCC(=O)NCCS
Reaction SMILES (left to right): CC(=O)SCCNC(=O)CCNC(=O)[C@H](O)C(C)(C)COP(=O)([O-])OP(=O)([O-])OC[C@H]1O[C@@H](N2C=NC3=C2N=CN=C3N)[C@H](O)[C@@H]1OP(=O)([O-])[O-].O=P([O-])([O-])O>>CC(=O)OP(=O)([O-])[O-].CC(C)(COP(=O)([O-])OP(=O)([O-])OC[C@H]1O[C@@H](N2C=NC3=C2N=CN=C3N)[C@H](O)[C@@H]1OP(=O)([O-])[O-])[C@@H](O)C(=O)NCCC(=O)NCCS
Status: approved, chemically balanced.
Gene Ontology function: GO:0008959 phosphate acetyltransferase activity
Cross-references: EcoCyc PHOSACETYLTRANS-RXN; MetaCyc PHOSACETYLTRANS-RXN; KEGG R00230

Enzymes curated in Swiss-Prot (49 proteins, 47 organisms):
- Escherichia coli (strain K12): pta, Phosphate acetyltransferase (P0A9M8; physiological direction left-to-right and right-to-left; experimental; PMID:20236319); eutD, Phosphate acetyltransferase EutD (P77218; physiological direction left-to-right and right-to-left; experimental; PMID:21046341)
- Pseudomonas aeruginosa (strain ATCC 15692 / DSM 22644 / CIP 104116 / JCM 14847 / LMG 12228 / 1C / PRS 101 / PAO1): pta, Phosphate acetyltransferase (Q9I5A5; experimental; PMID:15231792)
- Salmonella typhimurium (strain LT2 / SGSC1412 / ATCC 700720): eutD, Phosphate acetyltransferase EutD (P41790; experimental; PMID:14996820); pta, Phosphate acetyltransferase (Q8ZND6; physiological direction left-to-right and right-to-left; experimental; PMID:17339319, PMID:16272400)
- Acetivibrio thermocellus (strain ATCC 27405 / DSM 1237 / JCM 9322 / NBRC 103400 / NCIMB 10682 / NRRL B-4536 / VPI 7372) (Clostridium thermocellum): pta, Phosphate acetyltransferase (O52593)
- Acinetobacter baylyi (strain ATCC 33305 / BD413 / ADP1): pta, Phosphate acetyltransferase (Q6FEP2)
- Bacillus subtilis (strain 168): pta, Phosphate acetyltransferase (P39646)
- Borreliella burgdorferi (strain ATCC 35210 / DSM 4680 / CIP 102532 / B31) (Borrelia burgdorferi): pta, Phosphate acetyltransferase (O51535)
- Buchnera aphidicola subsp. Acyrthosiphon pisum (strain APS) (Acyrthosiphon pisum symbiotic bacterium): pta, Phosphate acetyltransferase (P57273)
- Buchnera aphidicola subsp. Baizongia pistaciae (strain Bp): pta, Phosphate acetyltransferase (Q89AS7)
- Buchnera aphidicola subsp. Schizaphis graminum (strain Sg): pta, Phosphate acetyltransferase (Q8K9W5)
- Clostridium acetobutylicum (strain ATCC 824 / DSM 792 / JCM 1419 / IAM 19013 / LMG 5710 / NBRC 13948 / NRRL B-527 / VKM B-1787 / 2291 / W): pta, Phosphate acetyltransferase (P71103)
- Corynebacterium glutamicum (strain ATCC 13032 / DSM 20300 / JCM 1318 / BCRC 11384 / CCUG 27702 / LMG 3730 / NBRC 12168 / NCIMB 10025 / NRRL B-2784 / 534): pta, Phosphate acetyltransferase (P77844)
- Deinococcus geothermalis (strain DSM 11300 / CIP 105573 / AG-3a): pta, Phosphate acetyltransferase (Q1J2D0)
- Deinococcus radiodurans (strain ATCC 13939 / DSM 20539 / JCM 16871 / CCUG 27074 / LMG 4051 / NBRC 15346 / NCIMB 9279 / VKM B-1422 / R1): pta, Phosphate acetyltransferase (Q9RY77)
- Haemophilus influenzae (strain ATCC 51907 / DSM 11121 / KW20 / Rd): pta, Phosphate acetyltransferase (P45107)
- Helicobacter pylori (strain J99 / ATCC 700824) (Campylobacter pylori J99): pta, Phosphate acetyltransferase (Q9ZKU4)
- Methanosarcina thermophila: pta, Phosphate acetyltransferase (P38503)
- Mycobacterium tuberculosis (strain ATCC 25618 / H37Rv): pta, Phosphate acetyltransferase (P9WHP1)
- Mycobacterium tuberculosis (strain CDC 1551 / Oshkosh): pta, Phosphate acetyltransferase (P9WHP0)
- Mycoplasma capricolum subsp. capricolum (strain California kid / ATCC 27343 / NCTC 10154): pta, Phosphate acetyltransferase (Q49112)
- Mycoplasmoides genitalium (strain ATCC 33530 / DSM 19775 / NCTC 10195 / G37) (Mycoplasma genitalium): pta, Phosphate acetyltransferase (P47541)
- Mycoplasmoides pneumoniae (strain ATCC 29342 / M129 / Subtype 1) (Mycoplasma pneumoniae): pta, Phosphate acetyltransferase (P75359)
- Nitratidesulfovibrio vulgaris (strain ATCC 29579 / DSM 644 / CCUG 34227 / NCIMB 8303 / VKM B-1760 / Hildenborough) (Desulfovibrio vulgaris): pta, Phosphate acetyltransferase (Q726S7)
- Nitrosomonas europaea (strain ATCC 19718 / CIP 103999 / KCTC 2705 / NBRC 14298): pta, Phosphate acetyltransferase (Q820S1)
- Paracoccus denitrificans: pta, Phosphate acetyltransferase (P39197)
- Pseudomonas putida (strain ATCC 47054 / DSM 6125 / CFBP 8728 / NCIMB 11950 / KT2440): pta, Phosphate acetyltransferase (Q88PS4)
- Rhizobium meliloti (Ensifer meliloti) (Sinorhizobium meliloti): pta, Phosphate acetyltransferase (Q9X448)
- Rickettsia felis (strain ATCC VR-1525 / URRWXCal2) (Rickettsia azadi): pta, Phosphate acetyltransferase (Q4UNB1)
- Rickettsia prowazekii (strain Madrid E): pta, Phosphate acetyltransferase (Q9ZE39)
- Rickettsia typhi (strain ATCC VR-144 / Wilmington): pta, Phosphate acetyltransferase (Q68XX7)
- Shigella flexneri: pta, Phosphate acetyltransferase (P0A9M9)
- Staphylococcus aureus (strain COL): pta, Phosphate acetyltransferase (Q5HI88)
- Staphylococcus aureus (strain MRSA252): pta, Phosphate acetyltransferase (Q6GJ80)
- Staphylococcus aureus (strain MSSA476): pta, Phosphate acetyltransferase (Q6GBP8)
- Staphylococcus aureus (strain MW2): pta, Phosphate acetyltransferase (Q8NXW4)
- Staphylococcus aureus (strain Mu50 / ATCC 700699): pta, Phosphate acetyltransferase (P65862)
- Staphylococcus aureus (strain N315): pta, Phosphate acetyltransferase (P99092)
- Staphylococcus epidermidis (strain ATCC 12228 / FDA PCI 1200): pta, Phosphate acetyltransferase (Q8CQ62)
- Staphylococcus epidermidis (strain ATCC 35984 / DSM 28319 / BCRC 17069 / CCUG 31568 / BM 3577 / RP62A): pta, Phosphate acetyltransferase (Q5HRF7)
- Streptomyces avermitilis (strain ATCC 31267 / DSM 46492 / JCM 5070 / NBRC 14893 / NCIMB 12804 / NRRL 8165 / MA-4680): pta, Phosphate acetyltransferase (Q82JD2)
- Streptomyces coelicolor (strain ATCC BAA-471 / A3(2) / M145): pta, Phosphate acetyltransferase (Q8CJR5)
- Synechocystis sp. (strain ATCC 27184 / PCC 6803 / Kazusa): pta, Phosphate acetyltransferase (P73662)
- Thermoanaerobacterium thermosaccharolyticum (strain ATCC 7956 / DSM 571 / NCIMB 9385 / NCA 3814 / NCTC 13789 / WDCM 00135 / 2032) (Clostridium thermosaccharolyticum): pta, Phosphate acetyltransferase (Q59330)
- Thermotoga maritima (strain ATCC 43589 / DSM 3109 / JCM 10099 / NBRC 100826 / MSB8): pta, Phosphate acetyltransferase (Q9X0L4)
- Treponema pallidum (strain DSM 117211 / Nichols): pta, Phosphate acetyltransferase (O83132)
- Vibrio cholerae serotype O1 (strain ATCC 39315 / El Tor Inaba N16961): pta, Phosphate acetyltransferase (Q9KT08)
- Yersinia pestis: pta, Phosphate acetyltransferase (Q7CJ96)

Literature: PMID:10074080
